TOR1AIP1 (Homo sapiens): relations recorded in Comparative Toxicogenomics Database
Gene-to-gene relations here were derived automatically, often by joining two papers through a shared chemical. They need not mean that one gene acts on the other.

TOR1AIP1 has its expression controlled by FGF2 [PMID 37664457]; INS [PMID 28628672].
TOR1AIP1 has its state changed by AQP7 [PMID 11972053, 32406909]; AQP9 [PMID 11972053, 19341753, 32406909]; AS3MT [PMID 28537708, 32406909]; CTSL [PMID 23968587, 32406909]; GSTO1 [PMID 16930657, 32406909]; PNP [PMID 12928150, 19248796, 32406909]; SLCO1B1 [PMID 16479312, 32406909].
TOR1AIP1 is affected by (+)-catechin [PMID 24763279]; 3-isobutyl-1-methyl-7H-xanthine [PMID 28628672]; 4,4'-sulfonyldiphenol [PMID 34186270]; Bisphenol B [PMID 34186270]; FR900359 [PMID 37730182]; acrolein [PMID 32699268]; aflatoxin B1 [PMID 30157460]; all-trans-retinoic acid [PMID 33167477]; alpha-pinene [PMID 32699268]; aristolochic acid A [PMID 33212167]; arsenite(3-) [PMID 32406909]; bisphenol A [PMID 28628672]; bisphenol F [PMID 34186270]; bortezomib [PMID 20977926]; cadmium dichloride [PMID 24527689]; caffeine [PMID 35688186]; calcitriol [PMID 21592394]; coumarin [PMID 35688186]; dexamethasone [PMID 28628672]; doxorubicin [PMID 29803840]; indometacin [PMID 28628672]; ivermectin [PMID 32959892]; methyl methanesulfonate [PMID 23649840]; ozone [PMID 32699268, 35430440]; quercetin [PMID 21632981].
TOR1AIP1 is affected by silicon dioxide [PMID 25351596]; sunitinib [PMID 31533062]; testosterone [PMID 21592394]; valproic acid [PMID 17292431, 23179753, 25979313]; volatile organic compound [PMID 32699268].
TOR1AIP1 is in a complex with G3BP1.